Cebpb (CCAAT/enhancer binding protein beta)
Rattus norvegicus, PhosphoSitePlus regulatory sites

Protein type: DNA-binding; Motility/polarity/chemotaxis; Transcription factor
UniProt: P21272

Modified sites with a known effect (13):
- K39 acetylation: DCLAYGAkAARAAPR | function: molecular association, regulation | process: transcription, induced | other binding: DNA (induced) | PMID 24344329
- S64 phosphorylation: HERAIDFsPYLEPLA | process: transcription, induced; cell growth, altered | PMID 15314150; 17433708
- S105 phosphorylation: AKPSKKPsDYGYVSL | function: molecular association, regulation | process: cell cycle regulation; cell growth, altered | protein binding: CASP8 (induced); CASP1 (induced) | PMID 10635333; 11684016
- Y109 phosphorylation: KKPSDYGyVSLGRAG | function: molecular association, regulation | process: cell growth, induced; transcription, induced | other binding: DNA (induced) | PMID 20351173
- S111 phosphorylation: PSDYGYVsLGRAGAK | function: molecular association, regulation | process: cell growth, induced; transcription, induced | other binding: DNA (induced) | PMID 20351173
- R114 monomethylation: YGYVSLGrAGAKAAP | function: molecular association, regulation | process: cell growth, induced; transcription, induced | other binding: DNA (induced) | PMID 20351173
- K134 sumoylation: PPPPAALkAEPGFEP | function: protein degradation | note: C/EBP-beta PARylation inhibits its SUMOylation at K174 | PMID 35002525
- S185 phosphorylation: LSTSSSSsPPGTPSP | process: transcription, altered | other binding: DNA (induced) | PMID 16055922
- T189 phosphorylation: SSSSPPGtPSPADAK | process: transcription, altered; cell growth, altered | other binding: DNA (induced) | PMID 15314150; 16055922
- K216 acetylation: APAKAKAkKAVDKLS | process: transcription, inhibited | PMID 24344329
- K217 acetylation: PAKAKAKkAVDKLSD | process: transcription, inhibited | PMID 24344329
- S240 phosphorylation: NNIAVRKsRDKAKMR | domain bZIP_2 | function: molecular association, regulation | process: transcription, altered | other binding: DNA (disrupted) | PMID 8200992
- S273 phosphorylation: QKKVEQLsRELSTLR | domain bZIP_2 | function: molecular association, regulation | process: cell cycle regulation; transcription, induced | protein binding: C/EBP-beta (induced) | other binding: DNA (induced) | PMID 20351173
